Organism: Homo sapiens
Source: PhosphoSitePlus kinase-substrate dataset
Notation: residue and position, then seven residues on each side, with modifiable residues in lower case

Substrates (2):
- AP2M1 (adaptor related protein complex 2 subunit mu 1): T156 SQItsQVtGQIGWRR (in vivo)
- CLINT1 (clathrin interactor 1): T294 LGAAAHytGDkAsPD (in vivo and in vitro)

Kinase: BMP2K (BMP2 inducible kinase)
